Organism: Rickettsia conorii (strain ATCC VR-613 / Malish 7)

Member: Probable cytochrome c oxidase subunit 1, gene ctaD (RC0553), UniProt Q92I67, EC 7.1.1.9
  4 Fe(II)-[cytochrome c] + O2 + 8 H(+)(in) = 4 Fe(III)-[cytochrome c] + 2 H2O + 4 H(+)(out) [RHEA:11436]
  Location: Cell membrane; Multi-pass membrane protein
  Function: Cytochrome c oxidase is the component of the respiratory chain that catalyzes the reduction of oxygen to water. Subunits 1-3 form the functional core of the enzyme complex. CO I is the catalytic subunit of the enzyme. Electrons originating in cytochrome c are transferred via the copper A center of subunit 2 and heme A of subunit 1 to the bimetallic center formed by heme A3 and copper B (By similarity).

Pathway: oxidative phosphorylation (energy metabolism) in Rickettsia conorii (strain ATCC VR-613 / Malish 7).
